3,4,5,3',4'-pentachlorobiphenyl (part 2 of 2)
Mus musculus, Comparative Toxicogenomics Database, MeSH C023035

- 3,4,5,3',4'-pentachlorobiphenyl inhibits the reaction [aroclor 1260 results in increased expression of NR4A1 mRNA] (PMID 30312631)
- 3,4,5,3',4'-pentachlorobiphenyl inhibits the reaction [aroclor 1260 results in increased expression of NR4A3 mRNA] (PMID 30312631)
- aroclor 1260 inhibits the reaction [3,4,5,3',4'-pentachlorobiphenyl results in increased expression of NR4A3 mRNA] (PMID 30312631)
- 3,4,5,3',4'-pentachlorobiphenyl promotes the reaction [TJP1 protein binds to OCLN protein] (PMID 20064788)
- Acetylcysteine inhibits the reaction [3,4,5,3',4'-pentachlorobiphenyl results in decreased expression of OCLN mRNA] (PMID 37598416)
- Acetylcysteine inhibits the reaction [3,4,5,3',4'-pentachlorobiphenyl results in decreased expression of OCLN protein] (PMID 37598416)
- Melatonin inhibits the reaction [3,4,5,3',4'-pentachlorobiphenyl results in decreased expression of OCLN mRNA] (PMID 37598416)
- Melatonin inhibits the reaction [3,4,5,3',4'-pentachlorobiphenyl results in decreased expression of OCLN protein] (PMID 37598416)
- [Palm Oil analog co-treated with 3,4,5,3',4'-pentachlorobiphenyl] results in increased expression of OPA1 mRNA (PMID 39197524)
- [Palm Oil co-treated with 3,4,5,3',4'-pentachlorobiphenyl] results in increased expression of OPA1 mRNA (PMID 39197524)
- 3,4,5,3',4'-pentachlorobiphenyl inhibits the reaction [[Methionine deficiency co-treated with Choline deficiency] results in increased expression of PCK1 mRNA] (PMID 28973532)
- aroclor 1260 inhibits the reaction [3,4,5,3',4'-pentachlorobiphenyl results in increased expression of PCK1 mRNA] (PMID 30312631)
- [Methionine deficiency co-treated with Choline deficiency co-treated with 3,4,5,3',4'-pentachlorobiphenyl] results in decreased expression of PCK1 mRNA (PMID 28163111)
- [3,4,5,3',4'-pentachlorobiphenyl co-treated with Diethylnitrosamine] results in increased expression of PDIA3 protein (PMID 23457121)
- 3,4,5,3',4'-pentachlorobiphenyl promotes the reaction [[Methionine deficiency co-treated with Choline deficiency] results in increased expression of PECAM1 protein] (PMID 28973532)
- 3,4,5,3',4'-pentachlorobiphenyl promotes the reaction [[Methionine deficiency co-treated with Choline deficiency] results in decreased expression of PKLR mRNA] (PMID 28973532)
- 3,4,5,3',4'-pentachlorobiphenyl inhibits the reaction [aroclor 1260 results in increased expression of PNPLA3 mRNA] (PMID 30312631)
- [aroclor 1260 co-treated with 3,4,5,3',4'-pentachlorobiphenyl] results in decreased expression of PNPLA3 mRNA (PMID 30312631)
- [3,4,5,3',4'-pentachlorobiphenyl co-treated with Diethylnitrosamine] results in increased expression of PON1 protein (PMID 23457121)
- 3,4,5,3',4'-pentachlorobiphenyl promotes the reaction [[Methionine deficiency co-treated with Choline deficiency] results in decreased expression of PPARA mRNA] (PMID 28973532)
- [Methionine deficiency co-treated with Choline deficiency co-treated with 3,4,5,3',4'-pentachlorobiphenyl] results in decreased expression of PPARA mRNA (PMID 28163111)
- 3,4,5,3',4'-pentachlorobiphenyl promotes the reaction [[Methionine deficiency co-treated with Choline deficiency] results in decreased expression of PPARG mRNA] (PMID 28973532)
- [Palm Oil analog co-treated with 3,4,5,3',4'-pentachlorobiphenyl] results in increased expression of PPARG mRNA (PMID 39197524)
- [Palm Oil analog co-treated with 3,4,5,3',4'-pentachlorobiphenyl] results in decreased expression of PPARGC1A mRNA (PMID 39197524)
- [Palm Oil analog co-treated with 3,4,5,3',4'-pentachlorobiphenyl] results in decreased expression of PPARGC1A protein (PMID 39197524)
- [Palm Oil co-treated with 3,4,5,3',4'-pentachlorobiphenyl] results in decreased expression of PPARGC1A protein (PMID 39197524)
- 3,4,5,3',4'-pentachlorobiphenyl inhibits the reaction [aroclor 1260 results in increased expression of PPY mRNA] (PMID 30312631)
- aroclor 1260 inhibits the reaction [3,4,5,3',4'-pentachlorobiphenyl results in increased expression of PPY mRNA] (PMID 30312631)
- Acetylcysteine inhibits the reaction [3,4,5,3',4'-pentachlorobiphenyl results in increased expression of RELA mRNA] (PMID 37598416)
- Acetylcysteine inhibits the reaction [3,4,5,3',4'-pentachlorobiphenyl results in increased expression of RELA protein] (PMID 37598416)
- Melatonin inhibits the reaction [3,4,5,3',4'-pentachlorobiphenyl results in increased expression of RELA mRNA] (PMID 37598416)
- Melatonin inhibits the reaction [3,4,5,3',4'-pentachlorobiphenyl results in increased expression of RELA protein] (PMID 37598416)
- [3,4,5,3',4'-pentachlorobiphenyl co-treated with Methionine deficiency co-treated with Choline deficiency] results in decreased expression of RETN protein (PMID 28973532)
- [3,4,5,3',4'-pentachlorobiphenyl co-treated with aroclor 1260] results in decreased expression of SCD1 mRNA (PMID 30312631)
- 3,4,5,3',4'-pentachlorobiphenyl promotes the reaction [[Methionine deficiency co-treated with Choline deficiency] results in increased expression of SELE protein] (PMID 28973532)
- 3,4,5,3',4'-pentachlorobiphenyl promotes the reaction [[Methionine deficiency co-treated with Choline deficiency] results in increased expression of SELP protein] (PMID 28973532)
- [3,4,5,3',4'-pentachlorobiphenyl co-treated with 2,4,5,2',4',5'-hexachlorobiphenyl co-treated with Diethylnitrosamine] results in increased expression of SERPINA1A protein (PMID 23457121)
- [3,4,5,3',4'-pentachlorobiphenyl co-treated with Methionine deficiency co-treated with Choline deficiency] results in increased expression of SERPINE1 mRNA (PMID 28973532)
- 3,4,5,3',4'-pentachlorobiphenyl promotes the reaction [[Methionine deficiency co-treated with Choline deficiency] results in increased expression of SERPINE1 protein] (PMID 28973532)
- [Methionine deficiency co-treated with Choline deficiency co-treated with 3,4,5,3',4'-pentachlorobiphenyl] results in increased expression of SERPINE1 mRNA (PMID 28163111)
- [perfluorooctane sulfonic acid co-treated with 3,4,5,3',4'-pentachlorobiphenyl] results in increased expression of SERPINE1 mRNA (PMID 33096110)
- [perfluorooctane sulfonic acid co-treated with 3,4,5,3',4'-pentachlorobiphenyl] results in increased expression of SERPINE1 protein (PMID 33096110)
- [3,4,5,3',4'-pentachlorobiphenyl co-treated with 2,4,5,2',4',5'-hexachlorobiphenyl co-treated with Diethylnitrosamine] results in increased expression of SFN protein (PMID 23457121)
- [3,4,5,3',4'-pentachlorobiphenyl co-treated with Methionine deficiency co-treated with Choline deficiency] results in decreased expression of SLC2A2 mRNA (PMID 28973532)
- [Palm Oil analog co-treated with 3,4,5,3',4'-pentachlorobiphenyl] results in increased expression of SMAD3 mRNA (PMID 39197524)
- [Palm Oil co-treated with 3,4,5,3',4'-pentachlorobiphenyl] results in increased expression of SMAD3 mRNA (PMID 39197524)
- Sunphenon inhibits the reaction [3,4,5,3',4'-pentachlorobiphenyl results in decreased expression of SOD1 mRNA] (PMID 24378064)
- [Palm Oil analog co-treated with 3,4,5,3',4'-pentachlorobiphenyl] results in increased expression of SREBF1 mRNA (PMID 39197524)
- [Palm Oil analog co-treated with 3,4,5,3',4'-pentachlorobiphenyl] results in increased expression of SREBF1 protein (PMID 39197524)
- [Palm Oil co-treated with 3,4,5,3',4'-pentachlorobiphenyl] results in increased expression of SREBF1 mRNA (PMID 39197524)
- [Palm Oil co-treated with 3,4,5,3',4'-pentachlorobiphenyl] results in increased expression of SREBF1 protein (PMID 39197524)
- [Palm Oil analog co-treated with 3,4,5,3',4'-pentachlorobiphenyl] results in increased expression of TGFB1 mRNA (PMID 39197524)
- [Palm Oil co-treated with 3,4,5,3',4'-pentachlorobiphenyl] results in increased expression of TGFB1 mRNA (PMID 39197524)
- [3,4,5,3',4'-pentachlorobiphenyl co-treated with Methionine deficiency co-treated with Choline deficiency] results in increased expression of THBD protein (PMID 28973532)
- [3,4,5,3',4'-pentachlorobiphenyl co-treated with Methionine deficiency co-treated with Choline deficiency] results in increased expression of TIMP1 mRNA (PMID 28973532)
- 3,4,5,3',4'-pentachlorobiphenyl promotes the reaction [[Methionine deficiency co-treated with Choline deficiency] results in increased expression of TIMP1 mRNA] (PMID 28163111)
- Acetylcysteine inhibits the reaction [3,4,5,3',4'-pentachlorobiphenyl results in decreased expression of TJP1 mRNA] (PMID 37598416)
- Acetylcysteine inhibits the reaction [3,4,5,3',4'-pentachlorobiphenyl results in decreased expression of TJP1 protein] (PMID 37598416)
- Melatonin inhibits the reaction [3,4,5,3',4'-pentachlorobiphenyl results in decreased expression of TJP1 mRNA] (PMID 37598416)
- Melatonin inhibits the reaction [3,4,5,3',4'-pentachlorobiphenyl results in decreased expression of TJP1 protein] (PMID 37598416)
- [3,4,5,3',4'-pentachlorobiphenyl co-treated with Methionine deficiency co-treated with Choline deficiency] results in increased expression of TNF mRNA (PMID 28973532)
- [3,4,5,3',4'-pentachlorobiphenyl co-treated with Methionine deficiency co-treated with Choline deficiency] results in increased expression of TNF protein (PMID 28973532)
- [3,4,5,3',4'-pentachlorobiphenyl co-treated with Palm Oil analog] results in increased expression of TNF protein (PMID 39197524)
- [3,4,5,3',4'-pentachlorobiphenyl co-treated with Palm Oil] results in increased expression of TNF protein (PMID 39197524)
- Acetylcysteine inhibits the reaction [3,4,5,3',4'-pentachlorobiphenyl results in increased expression of TNF mRNA] (PMID 37598416)
- Acetylcysteine inhibits the reaction [3,4,5,3',4'-pentachlorobiphenyl results in increased expression of TNF protein] (PMID 37598416)
- Melatonin inhibits the reaction [3,4,5,3',4'-pentachlorobiphenyl results in increased expression of TNF mRNA] (PMID 37598416)
- Melatonin inhibits the reaction [3,4,5,3',4'-pentachlorobiphenyl results in increased expression of TNF protein] (PMID 37598416)
- [Methionine deficiency co-treated with Choline deficiency co-treated with 3,4,5,3',4'-pentachlorobiphenyl] results in increased expression of TNF mRNA (PMID 28163111)
- [3,4,5,3',4'-pentachlorobiphenyl co-treated with Sunphenon] results in increased expression of TXN2 mRNA (PMID 24378064)
- [3,4,5,3',4'-pentachlorobiphenyl co-treated with Sunphenon] affects the expression of TXNRD1 mRNA (PMID 24378064)
- [3,4,5,3',4'-pentachlorobiphenyl co-treated with Diethylnitrosamine] results in increased expression of UGDH protein (PMID 23457121)
- [3,4,5,3',4'-pentachlorobiphenyl co-treated with 2,4,5,2',4',5'-hexachlorobiphenyl co-treated with Diethylnitrosamine] results in increased expression of YWHAB protein (PMID 23457121)
- [3,4,5,3',4'-pentachlorobiphenyl co-treated with 2,4,5,2',4',5'-hexachlorobiphenyl co-treated with Diethylnitrosamine] results in increased expression of YWHAZ protein (PMID 23457121)

Effects on cell and tissue processes:
- [Palm Oil analog co-treated with 3,4,5,3',4'-pentachlorobiphenyl] affects carbohydrate metabolic process, in Liver (PMID 39197524)
- 3,4,5,3',4'-pentachlorobiphenyl results in decreased cellular metabolic process, in Colon, Epithelial Cells (PMID 37598416)
- 3,4,5,3',4'-pentachlorobiphenyl results in increased cellular response to DNA damage stimulus, in Liver (PMID 26770886)
- 3,4,5,3',4'-pentachlorobiphenyl affects ceramide metabolic process, in Plasma (PMID 33096110)
- [perfluorooctane sulfonic acid co-treated with 3,4,5,3',4'-pentachlorobiphenyl] affects ceramide metabolic process, in Plasma (PMID 33096110)
- 3,4,5,3',4'-pentachlorobiphenyl results in decreased cholesterol biosynthetic process, in Plasma (PMID 30312631)
- 3,4,5,3',4'-pentachlorobiphenyl affects cholesterol metabolic process, in Liver (PMID 39197524)
- [3,4,5,3',4'-pentachlorobiphenyl affects cholesterol metabolic process] which results in increased abundance of Cholesterol, in Liver (PMID 39197524)
- [Palm Oil co-treated with 3,4,5,3',4'-pentachlorobiphenyl] affects cholesterol metabolic process, in Liver (PMID 39197524)
- [[Palm Oil co-treated with 3,4,5,3',4'-pentachlorobiphenyl] affects cholesterol metabolic process] which results in increased abundance of Cholesterol, in Liver (PMID 39197524)
- 3,4,5,3',4'-pentachlorobiphenyl results in increased collagen fibril organization, in Liver (PMID 39197524)
- [3,4,5,3',4'-pentachlorobiphenyl results in increased collagen fibril organization] which results in increased abundance of Hydroxyproline, in Liver (PMID 39197524)
- [Palm Oil analog co-treated with 3,4,5,3',4'-pentachlorobiphenyl] results in increased collagen fibril organization, in Liver (PMID 39197524)
- [[Palm Oil analog co-treated with 3,4,5,3',4'-pentachlorobiphenyl] results in increased collagen fibril organization] which results in increased abundance of Hydroxyproline, in Liver (PMID 39197524)
- [Palm Oil co-treated with 3,4,5,3',4'-pentachlorobiphenyl] results in increased collagen fibril organization, in Liver (PMID 39197524)
- [[Palm Oil co-treated with 3,4,5,3',4'-pentachlorobiphenyl] results in increased collagen fibril organization] which results in increased abundance of Hydroxyproline, in Liver (PMID 39197524)
- 3,4,5,3',4'-pentachlorobiphenyl results in decreased cytosolic lipolysis, in 3T3-L1 Cells, Adipocytes (PMID 33026256)
- [3,4,5,3',4'-pentachlorobiphenyl results in decreased cytosolic lipolysis] which results in decreased secretion of Fatty Acids, Nonesterified, in 3T3-L1 Cells, Adipocytes (PMID 33026256)
- [3,4,5,3',4'-pentachlorobiphenyl co-treated with Sunphenon] results in decreased detection of oxidative stress, in Plasma (PMID 24378064)
- 3,4,5,3',4'-pentachlorobiphenyl results in increased detection of oxidative stress, in Colon (PMID 37598416)
- [3,4,5,3',4'-pentachlorobiphenyl results in increased detection of oxidative stress] which results in increased abundance of Malondialdehyde, in Colon (PMID 37598416)
- Melatonin inhibits the reaction [[3,4,5,3',4'-pentachlorobiphenyl results in increased detection of oxidative stress] which results in increased abundance of Malondialdehyde], in Colon (PMID 37598416)
- [perfluorooctane sulfonic acid co-treated with 3,4,5,3',4'-pentachlorobiphenyl] affects diacylglycerol metabolic process, in Plasma (PMID 33096110)
- [perfluorooctane sulfonic acid co-treated with 3,4,5,3',4'-pentachlorobiphenyl] affects diacylglycerol metabolic process, in Liver (PMID 33096110)
- [[perfluorooctane sulfonic acid co-treated with 3,4,5,3',4'-pentachlorobiphenyl] affects diacylglycerol metabolic process] which results in decreased abundance of Diglycerides, in Plasma (PMID 33096110)
- [[perfluorooctane sulfonic acid co-treated with 3,4,5,3',4'-pentachlorobiphenyl] affects diacylglycerol metabolic process] which results in increased abundance of Diglycerides, in Liver (PMID 33096110)
- 3,4,5,3',4'-pentachlorobiphenyl affects erythrocyte homeostasis, in Erythrocytes (PMID 29216392, 31563530)
- 3,4,5,3',4'-pentachlorobiphenyl results in increased fatty acid biosynthetic process, in Liver (PMID 30312631)
- aroclor 1260 inhibits the reaction [3,4,5,3',4'-pentachlorobiphenyl results in increased fatty acid biosynthetic process], in Liver (PMID 30312631)
- 3,4,5,3',4'-pentachlorobiphenyl affects fatty acid metabolic process, in Liver (PMID 39197524)
- [3,4,5,3',4'-pentachlorobiphenyl affects fatty acid metabolic process] which results in decreased abundance of adrenic acid, in Liver (PMID 39197524)
- [3,4,5,3',4'-pentachlorobiphenyl affects fatty acid metabolic process] which results in decreased abundance of Arachidonic Acid, in Liver (PMID 39197524)
- [3,4,5,3',4'-pentachlorobiphenyl affects fatty acid metabolic process] which results in decreased abundance of behenic acid, in Liver (PMID 39197524)
- [3,4,5,3',4'-pentachlorobiphenyl affects fatty acid metabolic process] which results in decreased abundance of docosapentaenoic acid, in Liver (PMID 39197524)
- [3,4,5,3',4'-pentachlorobiphenyl affects fatty acid metabolic process] which results in decreased abundance of gamma-Linolenic Acid, in Liver (PMID 39197524)
- [3,4,5,3',4'-pentachlorobiphenyl affects fatty acid metabolic process] which results in decreased abundance of lauric acid, in Liver (PMID 39197524)
- [3,4,5,3',4'-pentachlorobiphenyl affects fatty acid metabolic process] which results in decreased abundance of Oleic Acid, in Liver (PMID 39197524)
- [3,4,5,3',4'-pentachlorobiphenyl affects fatty acid metabolic process] which results in increased abundance of 9-tetradecenoic acid, in Liver (PMID 39197524)
- [3,4,5,3',4'-pentachlorobiphenyl affects fatty acid metabolic process] which results in increased abundance of elaidic acid, in Liver (PMID 39197524)
- [3,4,5,3',4'-pentachlorobiphenyl affects fatty acid metabolic process] which results in increased abundance of Linoleic Acid, in Liver (PMID 39197524)
- [3,4,5,3',4'-pentachlorobiphenyl affects fatty acid metabolic process] which results in increased abundance of tricosanoic acid, in Liver (PMID 39197524)
- [Palm Oil analog co-treated with 3,4,5,3',4'-pentachlorobiphenyl] affects fatty acid metabolic process, in Liver (PMID 39197524)
- [[Palm Oil analog co-treated with 3,4,5,3',4'-pentachlorobiphenyl] affects fatty acid metabolic process] which results in decreased abundance of arachidic acid, in Liver (PMID 39197524)
- [[Palm Oil analog co-treated with 3,4,5,3',4'-pentachlorobiphenyl] affects fatty acid metabolic process] which results in decreased abundance of Arachidonic Acid, in Liver (PMID 39197524)
- [[Palm Oil analog co-treated with 3,4,5,3',4'-pentachlorobiphenyl] affects fatty acid metabolic process] which results in decreased abundance of behenic acid, in Liver (PMID 39197524)
- [[Palm Oil analog co-treated with 3,4,5,3',4'-pentachlorobiphenyl] affects fatty acid metabolic process] which results in decreased abundance of gamma-Linolenic Acid, in Liver (PMID 39197524)
- [[Palm Oil analog co-treated with 3,4,5,3',4'-pentachlorobiphenyl] affects fatty acid metabolic process] which results in decreased abundance of lauric acid, in Liver (PMID 39197524)
- [[Palm Oil analog co-treated with 3,4,5,3',4'-pentachlorobiphenyl] affects fatty acid metabolic process] which results in decreased abundance of Myristic Acid, in Liver (PMID 39197524)
- [[Palm Oil analog co-treated with 3,4,5,3',4'-pentachlorobiphenyl] affects fatty acid metabolic process] which results in increased abundance of 9-tetradecenoic acid, in Liver (PMID 39197524)
- [[Palm Oil analog co-treated with 3,4,5,3',4'-pentachlorobiphenyl] affects fatty acid metabolic process] which results in increased abundance of eicosenoic acid, in Liver (PMID 39197524)
- [[Palm Oil analog co-treated with 3,4,5,3',4'-pentachlorobiphenyl] affects fatty acid metabolic process] which results in increased abundance of elaidic acid, in Liver (PMID 39197524)
- [[Palm Oil analog co-treated with 3,4,5,3',4'-pentachlorobiphenyl] affects fatty acid metabolic process] which results in increased abundance of Oleic Acid, in Liver (PMID 39197524)
- [[Palm Oil analog co-treated with 3,4,5,3',4'-pentachlorobiphenyl] affects fatty acid metabolic process] which results in increased abundance of tricosanoic acid, in Liver (PMID 39197524)
- [Palm Oil co-treated with 3,4,5,3',4'-pentachlorobiphenyl] affects fatty acid metabolic process, in Liver (PMID 39197524)
- [[Palm Oil co-treated with 3,4,5,3',4'-pentachlorobiphenyl] affects fatty acid metabolic process] which results in decreased abundance of arachidic acid, in Liver (PMID 39197524)
- [[Palm Oil co-treated with 3,4,5,3',4'-pentachlorobiphenyl] affects fatty acid metabolic process] which results in decreased abundance of Arachidonic Acid, in Liver (PMID 39197524)
- [[Palm Oil co-treated with 3,4,5,3',4'-pentachlorobiphenyl] affects fatty acid metabolic process] which results in decreased abundance of behenic acid, in Liver (PMID 39197524)
- [[Palm Oil co-treated with 3,4,5,3',4'-pentachlorobiphenyl] affects fatty acid metabolic process] which results in decreased abundance of docosapentaenoic acid, in Liver (PMID 39197524)
- [[Palm Oil co-treated with 3,4,5,3',4'-pentachlorobiphenyl] affects fatty acid metabolic process] which results in decreased abundance of gamma-Linolenic Acid, in Liver (PMID 39197524)
- [[Palm Oil co-treated with 3,4,5,3',4'-pentachlorobiphenyl] affects fatty acid metabolic process] which results in decreased abundance of lauric acid, in Liver (PMID 39197524)
- [[Palm Oil co-treated with 3,4,5,3',4'-pentachlorobiphenyl] affects fatty acid metabolic process] which results in decreased abundance of lignoceric acid, in Liver (PMID 39197524)
- [[Palm Oil co-treated with 3,4,5,3',4'-pentachlorobiphenyl] affects fatty acid metabolic process] which results in increased abundance of 9-tetradecenoic acid, in Liver (PMID 39197524)
- [[Palm Oil co-treated with 3,4,5,3',4'-pentachlorobiphenyl] affects fatty acid metabolic process] which results in increased abundance of elaidic acid, in Liver (PMID 39197524)
- [[Palm Oil co-treated with 3,4,5,3',4'-pentachlorobiphenyl] affects fatty acid metabolic process] which results in increased abundance of Oleic Acid, in Liver (PMID 39197524)
- 3,4,5,3',4'-pentachlorobiphenyl affects glucose metabolic process, in Plasma (PMID 39197524)
- [3,4,5,3',4'-pentachlorobiphenyl affects glucose metabolic process] which results in increased abundance of Glucose, in Plasma (PMID 39197524)
- [Palm Oil analog co-treated with 3,4,5,3',4'-pentachlorobiphenyl] affects glucose metabolic process, in Plasma (PMID 39197524)
- [[Palm Oil analog co-treated with 3,4,5,3',4'-pentachlorobiphenyl] affects glucose metabolic process] which results in increased abundance of Glucose, in Plasma (PMID 39197524)
- [Palm Oil co-treated with 3,4,5,3',4'-pentachlorobiphenyl] affects glucose metabolic process, in Plasma (PMID 39197524)
- [[Palm Oil co-treated with 3,4,5,3',4'-pentachlorobiphenyl] affects glucose metabolic process] which results in increased abundance of Glucose, in Plasma (PMID 39197524)
- 3,4,5,3',4'-pentachlorobiphenyl results in decreased glutathione peroxidase activity, in Colon (PMID 37598416)
- Melatonin inhibits the reaction [3,4,5,3',4'-pentachlorobiphenyl results in decreased glutathione peroxidase activity], in Colon (PMID 37598416)
- [3,4,5,3',4'-pentachlorobiphenyl co-treated with perfluorooctane sulfonic acid] results in increased inflammatory response, in Liver (PMID 33096110)
- [Palm Oil analog co-treated with 3,4,5,3',4'-pentachlorobiphenyl] results in increased inflammatory response, in Liver (PMID 39197524)
- [3,4,5,3',4'-pentachlorobiphenyl co-treated with perfluorooctane sulfonic acid] results in increased L-aspartate:2-oxoglutarate aminotransferase activity, in Plasma (PMID 33096110)
- 3,4,5,3',4'-pentachlorobiphenyl results in increased L-aspartate:2-oxoglutarate aminotransferase activity, in Plasma (PMID 39197524)
- [Palm Oil analog co-treated with 3,4,5,3',4'-pentachlorobiphenyl] results in increased L-aspartate:2-oxoglutarate aminotransferase activity, in Plasma (PMID 39197524)
- [Palm Oil co-treated with 3,4,5,3',4'-pentachlorobiphenyl] results in increased L-aspartate:2-oxoglutarate aminotransferase activity, in Plasma (PMID 39197524)
- 3,4,5,3',4'-pentachlorobiphenyl results in increased leukocyte migration involved in inflammatory response, in Colon (PMID 37598416)
- Melatonin inhibits the reaction [3,4,5,3',4'-pentachlorobiphenyl results in increased leukocyte migration involved in inflammatory response], in Colon (PMID 37598416)
- [Methionine deficiency co-treated with Choline deficiency co-treated with 3,4,5,3',4'-pentachlorobiphenyl] results in increased leukocyte migration involved in inflammatory response, in Liver (PMID 28163111)
- [MT1 protein affects the susceptibility to 3,4,5,3',4'-pentachlorobiphenyl] which results in increased leukocyte migration involved in inflammatory response, in Liver, Neutrophils (PMID 26770886)
- [MT2 protein affects the susceptibility to 3,4,5,3',4'-pentachlorobiphenyl] which results in increased leukocyte migration involved in inflammatory response, in Liver, Neutrophils (PMID 26770886)
- 3,4,5,3',4'-pentachlorobiphenyl results in increased lipid biosynthetic process, in Liver (PMID 26770886)
- [3,4,5,3',4'-pentachlorobiphenyl co-treated with perfluorooctane sulfonic acid] results in increased lipid droplet formation, in Liver (PMID 33096110)
- 3,4,5,3',4'-pentachlorobiphenyl results in increased lipid droplet formation, in Liver, Hepatocytes (PMID 29216392)
- 3,4,5,3',4'-pentachlorobiphenyl results in increased lipid droplet formation, in Liver (PMID 30312631)
- aroclor 1260 inhibits the reaction [3,4,5,3',4'-pentachlorobiphenyl results in increased lipid droplet formation], in Liver (PMID 30312631)
- [perfluorooctane sulfonic acid co-treated with 3,4,5,3',4'-pentachlorobiphenyl] affects lipid metabolic process, in Plasma (PMID 33096110)
- [[perfluorooctane sulfonic acid co-treated with 3,4,5,3',4'-pentachlorobiphenyl] affects lipid metabolic process] which results in decreased abundance of Phosphorylcholine, in Plasma (PMID 33096110)
- 3,4,5,3',4'-pentachlorobiphenyl results in increased long-chain fatty acid biosynthetic process, in Liver (PMID 29216392)
- 3,4,5,3',4'-pentachlorobiphenyl affects macrophage homeostasis, in Blood, Macrophages (PMID 29216392)
- 3,4,5,3',4'-pentachlorobiphenyl affects macrophage homeostasis, in Spleen, Macrophages (PMID 29216392)
- [perfluorooctane sulfonic acid co-treated with 3,4,5,3',4'-pentachlorobiphenyl] affects monoacylglycerol metabolic process, in Plasma (PMID 33096110)
- [[perfluorooctane sulfonic acid co-treated with 3,4,5,3',4'-pentachlorobiphenyl] affects monoacylglycerol metabolic process] which results in decreased abundance of Monoglycerides, in Plasma (PMID 33096110)
- 3,4,5,3',4'-pentachlorobiphenyl affects monocyte homeostasis, in Blood, Monocytes (PMID 29216392)
- 3,4,5,3',4'-pentachlorobiphenyl results in decreased multicellular organismal iron ion homeostasis, in Tissues (PMID 25686467)
- 3,4,5,3',4'-pentachlorobiphenyl affects neutrophil homeostasis, in Blood, Neutrophils (PMID 29216392)
- [perfluorooctane sulfonic acid co-treated with 3,4,5,3',4'-pentachlorobiphenyl] affects phosphatidylethanolamine metabolic process, in Liver (PMID 33096110)
- [perfluorooctane sulfonic acid co-treated with 3,4,5,3',4'-pentachlorobiphenyl] affects phosphatidylinositol metabolic process, in Plasma (PMID 33096110)
- [[perfluorooctane sulfonic acid co-treated with 3,4,5,3',4'-pentachlorobiphenyl] affects phosphatidylinositol metabolic process] which results in decreased abundance of Phosphatidylinositols, in Plasma (PMID 33096110)
- 3,4,5,3',4'-pentachlorobiphenyl affects platelet formation, in Blood Platelets (PMID 29216392)
- 3,4,5,3',4'-pentachlorobiphenyl results in increased positive regulation of cytokine production involved in inflammatory response, in Plasma (PMID 29216392)
- 3,4,5,3',4'-pentachlorobiphenyl results in increased positive regulation of unsaturated fatty acid biosynthetic process, in Liver (PMID 29216392)
- 3,4,5,3',4'-pentachlorobiphenyl results in increased reactive oxygen species biosynthetic process, in Liver (PMID 26770886)
- 3,4,5,3',4'-pentachlorobiphenyl results in increased reactive oxygen species biosynthetic process, in Spleen (PMID 31563530)
- 3,4,5,3',4'-pentachlorobiphenyl affects reactive oxygen species metabolic process, in Colon, Epithelial Cells (PMID 37598416)
- [3,4,5,3',4'-pentachlorobiphenyl affects reactive oxygen species metabolic process] which results in increased abundance of Reactive Oxygen Species, in Colon, Epithelial Cells (PMID 37598416)
- Melatonin inhibits the reaction [[3,4,5,3',4'-pentachlorobiphenyl affects reactive oxygen species metabolic process] which results in increased abundance of Reactive Oxygen Species], in Colon, Epithelial Cells (PMID 37598416)
- 3,4,5,3',4'-pentachlorobiphenyl results in decreased superoxide dismutase activity, in Colon (PMID 37598416)
- Melatonin inhibits the reaction [3,4,5,3',4'-pentachlorobiphenyl results in decreased superoxide dismutase activity], in Colon (PMID 37598416)
- 3,4,5,3',4'-pentachlorobiphenyl results in decreased triglyceride biosynthetic process, in Plasma (PMID 30312631)
- 3,4,5,3',4'-pentachlorobiphenyl results in increased triglyceride biosynthetic process, in Liver (PMID 30312631)
- aroclor 1260 inhibits the reaction [3,4,5,3',4'-pentachlorobiphenyl results in increased triglyceride biosynthetic process], in Liver (PMID 30312631)
- 3,4,5,3',4'-pentachlorobiphenyl affects triglyceride metabolic process, in Liver (PMID 39197524)
- [3,4,5,3',4'-pentachlorobiphenyl affects triglyceride metabolic process] which results in increased abundance of Triglycerides, in Liver (PMID 39197524)
- [Palm Oil analog co-treated with 3,4,5,3',4'-pentachlorobiphenyl] affects triglyceride metabolic process, in Plasma (PMID 39197524)
- [Palm Oil analog co-treated with 3,4,5,3',4'-pentachlorobiphenyl] affects triglyceride metabolic process, in Liver (PMID 39197524)
- [[Palm Oil analog co-treated with 3,4,5,3',4'-pentachlorobiphenyl] affects triglyceride metabolic process] which results in increased abundance of Triglycerides, in Plasma (PMID 39197524)
- [[Palm Oil analog co-treated with 3,4,5,3',4'-pentachlorobiphenyl] affects triglyceride metabolic process] which results in increased abundance of Triglycerides, in Liver (PMID 39197524)
- [Palm Oil co-treated with 3,4,5,3',4'-pentachlorobiphenyl] affects triglyceride metabolic process, in Liver (PMID 39197524)
- [[Palm Oil co-treated with 3,4,5,3',4'-pentachlorobiphenyl] affects triglyceride metabolic process] which results in increased abundance of Triglycerides, in Liver (PMID 39197524)
- [perfluorooctane sulfonic acid co-treated with 3,4,5,3',4'-pentachlorobiphenyl] affects triglyceride metabolic process, in Liver (PMID 33096110)
- [[perfluorooctane sulfonic acid co-treated with 3,4,5,3',4'-pentachlorobiphenyl] affects triglyceride metabolic process] which results in increased abundance of Triglycerides, in Liver (PMID 33096110)
